EC 2.7.1.46: L-arabinokinase (BRENDA)
Reaction: ATP + L-arabinose = ADP + beta-L-arabinose 1-phosphate
Class: Transferases > Transferring phosphorus-containing groups > Phosphotransferases with an alcohol group as acceptor
Synonyms: kinase (phosphorylating), L-arabino-, kinase, L-arabino- (phosphorylating)
KEGG pathways: Amino sugar and nucleotide sugar metabolism
MetaCyc pathways: UDP-beta-L-arabinose biosynthesis II (from beta-L-arabinose)

Protein in Arabidopsis thaliana: wild type and arabinose-deficient mutant [Dolezal 1991]; studied in [Sherson 1999]; ARA2 (A0A1I9LRU1), ARA1 (O23461) [Behmueller 2016]
Natural substrates and products in Arabidopsis thaliana: ATP + L-arabinose -> ADP + beta-L-arabinose 1-phosphate (arabinose salvage pathway is not essential for normal growth) [Dolezal 1991]; ATP + L-arabinose -> ADP + beta-L-arabinose 1-phosphate [Behmueller 2016]
Substrates and products in Arabidopsis thaliana: ATP + L-arabinose -> ADP + beta-L-arabinose 1-phosphate [Dolezal 1991, Sherson 1999]; ATP + L-arabinose -> ADP + beta-L-arabinose 1-phosphate (arabinokinase has a high affinity for L-arabinose) [Behmueller 2016]; substrate specificity, overview. Arabinokinase has a high affinity for L-arabinose. No activity with D-galacturonic acid, L-rhamnose, D-glucose, D-mannose, D-arabinose, D-glucuronic acid, D-xylose, and D-galactose [Behmueller 2016]; substrate specificity, overview. Arabinokinase has a high affinity for L-arabinose. No activity with D-galacturonic acid, L-rhamnose, D-glucose, D-mannose, D-arabinose, L-arabinose, D-glucuronic acid, D-xylose, and D-galactose [Behmueller 2016]
Metals and ions in Arabidopsis thaliana: Co2+ (activates) [Behmueller 2016]; Mg2+ (required) [Behmueller 2016]; Mn2+ (activates) [Behmueller 2016]; magnesium, cobalt, or manganese are required to achieve product formation. The highest activity is obtained with magnesium as cofactor [Behmueller 2016]
KM in Arabidopsis thaliana: kinetics, recombinant enzyme [Behmueller 2016]; 0.005 mM for ATP (pH 8.0, 30°C, Ara1) [Behmueller 2016]; 0.01 mM for ATP (pH 6.5, 35°C, Ara2) [Behmueller 2016]; 0.079 mM for L-arabinose (pH 6.5, 35°C, Ara2) [Behmueller 2016]; 0.088 mM for L-arabinose (pH 8.0, 30°C, Ara1) [Behmueller 2016]; 17 mM for L-arabinose (pH 8.0, 30°C, mutant ARA1-1) [Behmueller 2016]; 18 mM for L-arabinose (pH 8.0, 30°C, ARA2 E564K mutant) [Behmueller 2016]
Function in Arabidopsis thaliana: evolution (arabinokinase is a GHMP (galactose, homoserine, mevalonate, phosphomevalonate) kinase with a unique structure that is highly conserved in plants. Isozymes Ara1 and Ara2 share 71% amino acid identity) [Behmueller 2016]; malfunction (exogenous L-arabinose and its cellular accumulation are lethal for the point mutation variant ara1-1. Ara1-1 displays a lethal phenotype only upon L-arabinose treatment. The amino acid exchange of ARA1-1 is part of a conserved alpha-helix. The mutation borders a SSSAA motif which is present in both kinases and plays a role in creating the binding pocket surface. The model and alignments of both proteins show that the amino acid exchange site is closely located at the entrance of the substrate binding pocket. Recombinant Nicotiana benthamiana leaves infiltrated with ARA1 and ARA1-1 constructs show first signs of necrosis after 3 days at the sites of infiltration) [Behmueller 2016]; malfunction (exogenous L-arabinose and its cellular accumulation are not lethal for the ara1-2 knockout plant. Recombinant Nicotiana benthamiana leaves infiltrated with ARA2 and ARA2-1 constructs show first signs of necrosis after 3 days at the sites of infiltration) [Behmueller 2016]; physiological function (role of arabinokinase in arabinose toxicity in plants) [Behmueller 2016]
Localisation in Arabidopsis thaliana: cytosol [Behmueller 2016]; cytosol (the potential N-terminal part of ARA1 is targeting the protein to specific cellular compartment. The 50 amino acid part of ARA1 is localized in the cytosol and not redirecting ARA1 into organelles) [Behmueller 2016]
Source tissue in Arabidopsis thaliana: seed [Dolezal 1991]
Variants in Arabidopsis thaliana: E564K (a ara2-1 mutant form of the enzyme that carries a point mutation in an alpha-helix. The mutation is close to the substrate binding site. The residual enzymatic activity of ARAK2 mutant E564K is below 1% when compared with the wild-type ARAK2 variant. 227fold increase of Km value for L-arabinose for ARA2 E564K mutant compared to wild-type) [Behmueller 2016]; E655K (an ara1-1 mutant form of the enzyme that carries a point mutation in an alpha-helix. Almost inactive mutant. The mutation is close to the substrate binding site and changes the Km value for arabinose from 0.08 mM in the wild-type to 17 mM in ARA1-1 mutant. Analysis of marker genes from sugar signalling pathways (SnRK1 and Tor) suggests that ara1-1 misinterprets its carbon energy status. Although glucose is present in ara1-1 similar to wild-type levels, it constitutively changes gene expression as typically found in wild-type plants only under starvation conditions. Furthermore, ara1-1 shows increased expression of marker genes for programmed cell death as found in other lesion mimic mutants) [Behmueller 2016]; plants are knocked-out for arabinokinase by T-DNA insertion, the mutant KO plants accumulate higher levels of arabinose but do not show signs of arabinose toxicity. Creation of a double knockout plant ara1-2 ara2-1 double mutant by crossing the single knockout plants. 193fold increase of Km value for L-arabinose for ARA1-1 compared to wild-type. Infiltration of Nicotiana benthamiana leaves with ARA2 and ARA2-1 constructs showing first signs of necrosis after 3 days at the sites of infiltration. Arabinose feeding causes UDP-sugar changes in ara1-1 and wild-type (UDP-sugars: UDP-Ara, UDP-Xyl, UDP-Gal and UDP-Glc), and causes an increase in soluble carbohydrates in ara1-1 [Behmueller 2016]; plants are knocked-out for arabinokinase by T-DNA insertion, the mutant KO plants accumulate higher levels of arabinose but do not show signs of arabinose toxicity. Creation of a double knockout plant ara1-2 ara2-1 double mutant by crossing the single knockout plants. Infiltration of Nicotiana benthamiana leaves with ARA2 and ARA2-1 constructs showing first signs of necrosis after 3 days at the sites of infiltration [Behmueller 2016]
Subunits in Arabidopsis thaliana: the 100 kDA enzyme protein contains a putative N-terminal glycosyltransferase domain and a C-terminal sugar-1-kinase domain. This unique structure is highly conserved in the plant kingdom. The gene coding for ARA2, unlike ARA1, does not contain any potential signal sequence at the N-terminus [Behmueller 2016]
Molecular weight in Arabidopsis thaliana: 100000 Da [Behmueller 2016]
pH optimum in Arabidopsis thaliana: 6.5 [Behmueller 2016]; 8 [Behmueller 2016]
Temperature optimum in Arabidopsis thaliana: 30 °C [Behmueller 2016]; 35 °C [Behmueller 2016]
Cloning in Arabidopsis thaliana: expression in Escherichia coli [Sherson 1999]; gene Ara2, transient expression of C-terminally Strep-tagged Ara2 in Nicotiana benthamiana leaves [Behmueller 2016]; recombinant expression of N-terminally GFP-tagged isozyme Ara1 in Nicotiana benthamiana in the cytosol of cells, transient expression of C-terminally Strep-tagged Ara1 in Nicotiana benthamiana leaves [Behmueller 2016]
Names used in Arabidopsis thaliana: ARA1 [Behmueller 2016]; ARA2 [Behmueller 2016]; arabinokinase [Behmueller 2016]; At3g42850 (locus name) [Behmueller 2016]; At4g16130 (locus name) [Behmueller 2016]; mevalonate/galactokinase family protein (UniProt) [Behmueller 2016]

Protein in Vigna radiata var. radiata: studied in [Neufeld 1960, Chan 1975]
Natural substrates and products in Vigna radiata var. radiata: ATP + L-arabinose -> ADP + beta-L-arabinose 1-phosphate [Neufeld 1960]
Substrates and products in Vigna radiata var. radiata: ATP + L-arabinose -> ADP + beta-L-arabinose 1-phosphate [Chan 1975]
Specific activity in Vigna radiata var. radiata: 1.44 µmol/min/mg [Chan 1975]
Localisation in Vigna radiata var. radiata: membrane [Chan 1975]
Source tissue in Vigna radiata var. radiata: seedling [Neufeld 1960, Chan 1975]
Thermal stability in Vigna radiata var. radiata: 4 °C (24 h, complete loss of activity) [Chan 1975]
Stability in Vigna radiata var. radiata: no stabilization by substrates, higher ionic strength, glycerol, EDTA, different pH values or other stabilizing methods [Chan 1975]
Storage in Vigna radiata var. radiata: 4°C, 24 h, complete loss of activity, no stabilization with substrates, higher ionic strength, glycerol, EDTA, differnt pH values or other stabilizing methods [Chan 1975]

Protein in Oryza sativa: studied in [Ueda 2013]
Natural substrates and products in Oryza sativa: ATP + L-arabinose -> ADP + beta-L-arabinose 1-phosphate [Ueda 2013]
Function in Oryza sativa: physiological function (the protein is required for rice pollen development) [Ueda 2013]
Source tissue in Oryza sativa: anther [Ueda 2013]; pollen [Ueda 2013]
Names used in Oryza sativa: arabinokinase-like protein [Ueda 2013]; collapsed abnormal pollen1 [Ueda 2013]

References:
[Neufeld 1960] Neufeld, E.F.; Feingold, D.S.; Hassid, W.Z. Phosphorylation of D-galactose and L-arabinose by extracts from Phaseolus aureus seedlings (1960), J. Biol. Chem., 235, 906-909.
[Chan 1975] Chan, H.P.; Hassid, W.Z. One step purification of D-galactose and L-arabinose kinases from Phaseolus aureus seedlings by ATP-sepharose affinity chromatography (1975), Anal. Biochem., 64, 372-379.
[Dolezal 1991] Dolezal, O.; Cobbett, C.S. Arabinose kinase-deficient mutant of Arabidopsis thaliana (1991), Plant Physiol., 96, 1255-1260.
[Sherson 1999] Sherson, S.; Gy, I.; Medd, J.; Schmidt, R.; Dean, C.; Kreis, M.; Lecharny, A.; Cobbett, C. The arabinose kinase, ARA1, gene of Arabidopsis is a novel member of the galactose kinase gene family (1999), Plant Mol. Biol., 39, 1003-1012.
[Ueda 2013] Ueda, K.; Yoshimura, F.; Miyao, A.; Hirochika, H.; Nonomura, K.; Wabiko, H. Collapsed abnormal pollen1 gene encoding the Arabinokinase-like protein is involved in pollen development in rice (2013), Plant Physiol., 162, 858-871.
[Behmueller 2016] Behmueller, R.; Kavkova, E.; Dueh, S.; Huber, C.G.; Tenhaken, R. The role of arabinokinase in arabinose toxicity in plants (2016), Plant J., 87, 376-390 .